Organism: Shewanella halifaxensis (strain HAW-EB4)

Sub-pathway: L-histidine from 5-phospho-alpha-D-ribose 1-diphosphate
Step 1 of 9: ATP phosphoribosyltransferase, gene hisG (Shal_1824), UniProt B0TRH1, EC 2.4.2.17
  1-(5-phospho-beta-D-ribosyl)-ATP + diphosphate = 5-phospho-alpha-D-ribose 1-diphosphate + ATP [RHEA:18473]
  Cofactors: Mg(2+)
  Regulation: Feedback inhibited by histidine.
  Location: Cytoplasm
  Evidence for the pathway: by sequence model
Step 4 of 9: 1-(5-phosphoribosyl)-5-[(5-phosphoribosylamino)methylideneamino] imidazole-4-carboxamide isomerase, gene hisA (Shal_1819), UniProt B0TQY9, EC 5.3.1.16
  1-(5-phospho-beta-D-ribosyl)-5-[(5-phospho-beta-D-ribosylamino)methylideneamino]imidazole-4-carboxamide = 5-[(5-phospho-1-deoxy-D-ribulos-1-ylimino)methylamino]-1-(5-phospho-beta-D-ribosyl)imidazole-4-carboxamide [RHEA:15469]
  Location: Cytoplasm
  Evidence for the pathway: by sequence model
Step 5 of 9: Imidazole glycerol phosphate synthase subunit HisF, gene hisF (Shal_1818), UniProt B0TQY8, EC 4.3.2.10
  5-[(5-phospho-1-deoxy-D-ribulos-1-ylimino)methylamino]-1-(5-phospho-beta-D-ribosyl)imidazole-4-carboxamide + L-glutamine = D-erythro-1-(imidazol-4-yl)glycerol 3-phosphate + 5-amino-1-(5-phospho-beta-D-ribosyl)imidazole-4-carboxamide + L-glutamate + H(+) [RHEA:24793]
  Location: Cytoplasm
  Evidence for the pathway: by sequence model

Pathway: L-histidine biosynthesis (amino-acid biosynthesis) in Shewanella halifaxensis (strain HAW-EB4).
